Pathway: IMP biosynthesis via de novo pathway
Organism: Thermococcus kodakarensis (strain ATCC BAA-918 / JCM 12380 / KOD1) (Pyrococcus kodakaraensis (strain KOD1))

Class: Purine metabolism

Sub-pathway: 5-amino-1-(5-phospho-D-ribosyl)imidazole-4-carboxamide from 5-amino-1-(5-phospho-D-ribosyl)imidazole-4-carboxylate
Step 1 of 2: Phosphoribosylaminoimidazole-succinocarboxamide synthase, gene purC (TK0210), UniProt Q5JFN5, EC 6.3.2.6
  5-amino-1-(5-phospho-D-ribosyl)imidazole-4-carboxylate + L-aspartate + ATP = (2S)-2-[5-amino-1-(5-phospho-beta-D-ribosyl)imidazole-4-carboxamido]succinate + ADP + phosphate + 2 H(+) [RHEA:22628]
  Evidence for the pathway: by sequence model

Sub-pathway: 5-formamido-1-(5-phospho-D-ribosyl)imidazole-4-carboxamide from 5-amino-1-(5-phospho-D-ribosyl)imidazole-4-carboxamide (formate route)
Step 1 of 1: 5-formaminoimidazole-4-carboxamide-1-(beta)-D-ribofuranosyl 5'-monophosphate synthetase, gene purP (TK0196), UniProt Q5JFL8, EC 6.3.4.23
  5-amino-1-(5-phospho-beta-D-ribosyl)imidazole-4-carboxamide + formate + ATP = 5-formamido-1-(5-phospho-D-ribosyl)imidazole-4-carboxamide + ADP + phosphate [RHEA:24836]
  Cofactors: Mg(2+), Mn(2+)
  Evidence for the pathway: by sequence model

Sub-pathway: IMP from 5-formamido-1-(5-phospho-D-ribosyl)imidazole-4-carboxamide
Step 1 of 1: IMP cyclohydrolase, gene purO (TK0430), UniProt Q5JD29, EC 3.5.4.10
  IMP + H2O = 5-formamido-1-(5-phospho-D-ribosyl)imidazole-4-carboxamide [RHEA:18445]
  Function: Catalyzes the cyclization of 5-formylamidoimidazole-4-carboxamide ribonucleotide to IMP.
  Evidence for the pathway: by sequence model

Sub-pathway: N(1)-(5-phospho-D-ribosyl)glycinamide from 5-phospho-alpha-D-ribose 1-diphosphate
Step 2 of 2: Phosphoribosylamine--glycine ligase, gene purD (TK0204), UniProt Q5JFP1, EC 6.3.4.13
  5-phospho-beta-D-ribosylamine + glycine + ATP = N(1)-(5-phospho-beta-D-ribosyl)glycinamide + ADP + phosphate + H(+) [RHEA:17453]
  Cofactors: Mg(2+), Mn(2+)
  Evidence for the pathway: by sequence model

Sub-pathway: N(2)-formyl-N(1)-(5-phospho-D-ribosyl)glycinamide from N(1)-(5-phospho-D-ribosyl)glycinamide (formate route)
Step 1 of 1: Formate-dependent phosphoribosylglycinamide formyltransferase, gene purT (TK0207), UniProt Q5JFN8, EC 6.3.1.21
  N(1)-(5-phospho-beta-D-ribosyl)glycinamide + formate + ATP => N(2)-formyl-N(1)-(5-phospho-beta-D-ribosyl)glycinamide + ADP + phosphate + H(+) [RHEA:24829]
  Evidence for the pathway: by sequence model

Sub-pathway: 5-amino-1-(5-phospho-D-ribosyl)imidazole from N(2)-formyl-N(1)-(5-phospho-D-ribosyl)glycinamide
Step 1 of 2: Phosphoribosylformylglycinamidine synthase subunit PurL, gene purL (TK0197), UniProt Q5JFL7, EC 6.3.5.3
  N(2)-formyl-N(1)-(5-phospho-beta-D-ribosyl)glycinamide + L-glutamine + ATP + H2O = 2-formamido-N(1)-(5-O-phospho-beta-D-ribosyl)acetamidine + L-glutamate + ADP + phosphate + H(+) [RHEA:17129]
  Location: Cytoplasm
  Evidence for the pathway: by sequence model
Step 1 of 2: Phosphoribosylformylglycinamidine synthase subunit PurQ, gene purQ (TK0201), UniProt Q5JFP4, EC 6.3.5.3, 3.5.1.2
  N(2)-formyl-N(1)-(5-phospho-beta-D-ribosyl)glycinamide + L-glutamine + ATP + H2O = 2-formamido-N(1)-(5-O-phospho-beta-D-ribosyl)acetamidine + L-glutamate + ADP + phosphate + H(+) [RHEA:17129]
  L-glutamine + H2O = L-glutamate + NH4(+) [RHEA:15889]
  Location: Cytoplasm
  Function: Part of the phosphoribosylformylglycinamidine synthase complex involved in the purines biosynthetic pathway. Catalyzes the ATP-dependent conversion of formylglycinamide ribonucleotide (FGAR) and glutamine to yield formylglycinamidine ribonucleotide (FGAM) and glutamate. The FGAM synthase complex is composed of three subunits. PurQ produces an ammonia molecule by converting glutamine to glutamate. PurL transfers the ammonia molecule to FGAR to form FGAM in an ATP-dependent manner. PurS interacts with PurQ and PurL and is thought to assist in the transfer of the ammonia molecule from PurQ to PurL.
  Evidence for the pathway: by sequence model
Step 2 of 2: Phosphoribosylformylglycinamidine cyclo-ligase, gene purM (TK0208), UniProt Q5JFN7, EC 6.3.3.1
  2-formamido-N(1)-(5-O-phospho-beta-D-ribosyl)acetamidine + ATP = 5-amino-1-(5-phospho-beta-D-ribosyl)imidazole + ADP + phosphate + H(+) [RHEA:23032]
  Location: Cytoplasm
  Evidence for the pathway: by sequence model
